Pathway figure: SC66 inhibits the proliferation and induces apoptosis of human bladder cancer cells by targeting the AKT/B‐catenin pathway
Paper: SC66 inhibits the proliferation and induces apoptosis of human bladder cancer cells by targeting the AKT/β‐catenin pathway. Wu Chen, et al. J Cell Mol Med. 2021 Nov;25(22):10684-10697. PMC8581318, F10
Text mining of the figure suggests these Homo sapiens genes: CTNNB1, APC, CCND1
Text mining of the figure suggests these Mus musculus genes: Ctnnb1, Apc, Ccnd1

Caption: The schematic diagram explains the molecular mechanism of SC66's anti‐cancer effect. In short, SC66 regulates the expression of downstream target genes through the AKT/GSK‐3β/β‐catenin signalling pathway to inhibit the proliferation, migration, invasion of BC cells and induce apoptosis
